Reaction: G12336 + H2O <=> DWA-2 + N-Acetylgalactosamine 4-sulfate
KEGG reaction R07825

Equation
G12336 + H2O <=> DWA-2 + N-Acetylgalactosamine 4-sulfate

Compounds
- H2O (C00001, H2O)
- N-Acetylgalactosamine 4-sulfate (C16265, C8H15NO9S)

Pathways
- Glycosaminoglycan degradation (map00531)
- Metabolic pathways (map01100)

Enzymes
- hyaluronoglucosaminidase (EC 3.2.1.35)

Orthologs
- hyaluronoglucosaminidase (hya, K01197): human HYAL4, HYAL1, SPAM1, HYAL3, HYAL2
